L-tryptophan 4-nitrase
Rhea reaction RHEA:82103

Enzyme classification: EC 1.14.15.41, L-tryptophan 4-nitrase
Equation: nitric oxide + L-tryptophan + reduced [2Fe-2S]-[ferredoxin] + O2 + H(+) = 4-nitro-L-tryptophan zwitterion + oxidized [2Fe-2S]-[ferredoxin] + H2O
Participants:
- nitric oxide: CHEBI:16480; formula NO, charge 0; SMILES [N]=O
- L-tryptophan [L-tryptophan zwitterion]: CHEBI:57912; formula C11H12N2O2, charge 0; SMILES [NH3+][C@@H](Cc1c[nH]c2ccccc12)C(=O)[O-]
- reduced [2Fe-2S]-[ferredoxin]: GENERIC:10001; reactive part [2Fe-2S](1+) (CHEBI:33738)
- O2 [dioxygen]: CHEBI:15379; formula O2, charge 0; SMILES O=O
- H(+) [hydron]: CHEBI:15378; formula H, charge 1; SMILES [H+]
- 4-nitro-L-tryptophan zwitterion: CHEBI:232063; formula C11H11N3O4, charge 0; SMILES [NH3+][C@@H](Cc1c[nH]c2cccc([N+](=O)[O-])c12)C(=O)[O-]
- oxidized [2Fe-2S]-[ferredoxin]: GENERIC:10000; reactive part [2Fe-2S](2+) (CHEBI:33737)
- H2O [water]: CHEBI:15377; formula H2O, charge 0; SMILES O
Reaction SMILES (left to right): [N]=O.[NH3+][C@@H](CC1=CNC2=C1C=CC=C2)C(=O)[O-].S1[Fe]S[Fe+]1.O=O.[H+]>>[NH3+][C@@H](C/C1=C/NC2=CC=CC([N+](=O)[O-])=C21)C(=O)[O-].S1[Fe+]S[Fe+]1.[H]O[H]
Status: approved, chemically balanced.
Cross-references: MetaCyc RXN-24681; KEGG R13417

Enzymes curated in Swiss-Prot (2 proteins, 2 organisms):
- Streptomyces scabiei (strain 87.22): txtE, L-tryptophan 4-nitrase (C9ZDC6; physiological direction left-to-right; experimental; PMID:22941045, PMID:25182183)
- Streptomyces turgidiscabies (strain Car8): txtE, L-tryptophan 4-nitrase (L7F3F8; physiological direction left-to-right; by similarity)

Literature: PMID:22941045
